Published model iAN840m: ROS Detoxification
Organism: an organism that the file does not name
2 reactions and 5 genes.
The model file names no subsystems; reactions are grouped by the subsystem or pathway that their identifiers have in BiGG, VMH, KEGG or MetaCyc, so a group may be only a fragment of its pathway.

1. catalase, EC 1.11.1.21, 1.11.1.6
   2 Hydrogen peroxide => 2 H2O_H2O + O2_O2  (cytosol)
   Genes: katA or katG

2. superoxide_dismutase, EC 1.15.1.1
   2 H_H + O2_O2 => Hydrogen peroxide  (cytosol)
   Genes: sodA or sodB or sodC

Genes: katA, katG, sodA, sodB, sodC